Compound: L-2-Aminoadipate
KEGG compound C00956
Also called: L-alpha-Aminoadipate; L-alpha-Aminoadipic acid; L-2-Aminoadipic acid; L-2-Aminohexanedioate

Properties
- Formula: C6H11NO4
- Exact mass: 161.0688
- Mol weight: 161.16

Reactions
- L-2-Aminoadipate + 2-Oxoglutarate <=> 2-Oxoadipate + L-Glutamate (R01939, EC 2.6.1.39)
- L-2-Aminoadipate + ATP <=> L-2-Aminoadipate adenylate + Diphosphate (R03098, EC 1.2.1.95)
- L-2-Aminoadipate 6-semialdehyde + NAD+ + H2O <=> L-2-Aminoadipate + NADH + H+ (R03102, EC 1.2.1.31)
- L-2-Aminoadipate 6-semialdehyde + NADP+ + H2O <=> L-2-Aminoadipate + NADPH + H+ (R03103, EC 1.2.1.31)
- Isopenicillin N + Phenylacetyl-CoA + H2O <=> Penicillin G + L-2-Aminoadipate + CoA (R04868, EC 2.3.1.164)
- L-2-Aminoadipate + L-Valine + L-Cysteine + 3 ATP + H2O <=> delta-(L-2-Aminoadipyl)-L-cysteinyl-D-valine + 3 AMP + 3 Diphosphate (R04870, EC 6.3.2.26)
- Isopenicillin N + Acyl-CoA + H2O <=> Penicillin + CoA + L-2-Aminoadipate (R06361, EC 2.3.1.164)
- L-2-Aminoadipate + alpha-Aminoadipate carrier protein LysW + ATP <=> LysW-gamma-L-alpha-aminoadipate + ADP + Orthophosphate (R09775, EC 6.3.2.43)
- (S)-2,3,4,5-Tetrahydropyridine-2-carboxylate + NAD+ + 2 H2O <=> L-2-Aminoadipate + NADH + H+ (R11231, EC 1.2.1.31)
- (S)-2,3,4,5-Tetrahydropyridine-2-carboxylate + NADP+ + 2 H2O <=> L-2-Aminoadipate + NADPH + H+ (R11232, EC 1.2.1.31)
- L-2-Aminoadipate 6-semialdehyde + NADP+ + AMP + Diphosphate <=> L-2-Aminoadipate + NADPH + H+ + ATP (R11679, EC 1.2.1.95)
- L-2-Aminoadipate 6-semialdehyde <=> L-2-Aminoadipate (R13037)

Pathways
- Lysine biosynthesis (map00300)
- Lysine degradation (map00310)
- Penicillin and cephalosporin biosynthesis (map00311)
- Metabolic pathways (map01100)
- Biosynthesis of secondary metabolites (map01110)
- Microbial metabolism in diverse environments (map01120)
- 2-Oxocarboxylic acid metabolism (map01210)
- Biosynthesis of amino acids (map01230)

Modules
- Lysine biosynthesis, AAA pathway, 2-oxoglutarate => 2-aminoadipate => lysine (M00030)
- Lysine biosynthesis, mediated by LysW, 2-aminoadipate => lysine (M00031)
- Lysine degradation, lysine => saccharopine => acetoacetyl-CoA (M00032)
- Penicillin biosynthesis, aminoadipate + cycteine + valine => penicillin (M00672)
- Cephamycin C biosynthesis, aminoadipate + cycteine + valine => cephamycin C (M00673)
- Lysine degradation, bacteria, L-lysine => D-lysine => succinate (M00960)

Cross-references
- CAS: 542-32-5
- PubChem: 4207
- KNApSAcK: C00007393
- PDB-CCD: UN1[PDBj]
- NIKKAJI: J38.125J
